RWDD1
Organism: Homo sapiens
Identifier: Q9H446
Protein name: RWD domain-containing protein 1

Regulation collected from pathway and interaction resources:
- Binding partners, no direction known: DRG1 [HPRD, HuRI, InnateDB, IntAct, SPIKE; PMID 16189514, 25416956, 32296183]; DRG2 [HINT, HPRD, HuRI, IntAct, SPIKE; PMID 15676025, 33961781, 16189514, 25416956, 32296183]; NUDT18 [HPRD, SPIKE; PMID 16189514, 17145710]

Intercellular roles and location: intracellular